Organism: Homo sapiens

Complexes listed under this subunit:
1. [this subunit] x2, NFYC x2 [PDB, hu.MAP2; PDB:4csr, PDB:1n1j, PDB:7ah8]

Subunit: NFYB